Reaction: p-cyclin_cdc2 <-> p-cyclin + cdc2k (SABIO-RK)

Opisthokonta: enzyme, cdc2 (P04551). Source: Modeling the cell division cycle: cdc2 and cyclin interactions (PMID 1831270).
  - p-cyclin_cdc2 => p-cyclin + cdc2k